A mathematical model

Component V
  values: V = -50 millivolt, C = 20 microF per cm2, i_app = 300 microA per cm2
  d(V)/dtime = (i_app - (i_L + i_Ca + i_K)) / C
Component i_L
  values: g_L = 2 milliS per cm2, E_L = -50 millivolt
  i_L = g_L * (V - E_L)
Component i_Ca
  values: E_Ca = 100 millivolt, g_Ca = 4 milliS per cm2, V1 = 10 millivolt, V2 = 15 millivolt
  i_Ca = g_Ca * m_infinity * (V - E_Ca)
  m_infinity = 0.5 * (1 + tanh((V - V1) / V2))
Component i_K
  values: E_K = -70 millivolt, g_K = 8 milliS per cm2
  i_K = g_K * n * (V - E_K)
Component i_K_n_gate
  values: n = 0.001, lambda_n_bar = 0.0666667 per millisecond, V3 = -1 millivolt, V4 = 14.5 millivolt
  n_infinity = 0.5 * (1 + tanh((V - V3) / V4))
  lambda_n = lambda_n_bar * cosh((V - V3) / (2 * V4))
  d(n)/dtime = lambda_n * (n_infinity - n)

This is Voltage oscillations in the barnacle giant muscle fiber (CellML model, repository ModelEngineering/ExplorerSB).

Publication: PMID 7260316

This CellML model represents the reduced model (equations 9 and 2) with parameters values taken from the legend of figure 9. The model runs in both OpenCell and COR to replicate figure 9a (applied current = 400). The units have been checked and they are consistent.
ABSTRACT: Barnacle muscle fibers subjected to constant current stimulation produce a variety of types of oscillatory behavior when the internal medium contains the Ca++ chelator EGTA. Oscillations are abolished if Ca++ is removed from the external medium, or if the K+ conductance is blocked. Available voltage-clamp data indicate that the cell's active conductance systems are exceptionally simple. Given the complexity of barnacle fiber voltage behavior, this seems paradoxical. This paper presents an analysis of the possible modes of behavior available to a system of two noninactivating conductance mechanisms, and indicates a good correspondence to the types of behavior exhibited by barnacle fiber. The differential equations of a simple equivalent circuit for the fiber are dealt with by means of some of the mathematical techniques of nonlinear mechanics. General features of the system are (a) a propensity to produce damped or sustained oscillations over a rather broad parameter range, and (b) considerable latitude in the shape of the oscillatory potentials. It is concluded that for cells subject to changeable parameters (either from cell to cell or with time during cellular activity), a system dominated by two noninactivating conductances can exhibit varied oscillatory and bistable behavior.
The original paper reference is cited below:
Voltage oscillations in the barnacle giant muscle fiber, Morris C and Lecar H, 1981, Biophysical Journal, 35, 193-213. PubMed ID: 7260316